Caption: Schematic diagram of the flavonoid biosynthetic pathway (A) and its regulation by the MBW complex (B) in plants. (A) The enzymes shown in light blue hexagons, while reactions products are drawn in black: PAL phenylalanine ammonia-lyase, CHS chalcone synthase, CHI chalcone isomerase, F3H flavanone-3β-hydroxylase, FLS flavonol synthase, GT unidentified enzyme encoding a glycosyl transferase for flavonol glycone synthase, DFR dihydroflavonol 4-reductase, LAR leucoanthocyanidin reductase, LDOX leucoanthocyanidin dioxygenase, ANR anthocyanidin reductase, and UFGT UDP-glucose:flavonoid-3-O-glucosyltransferase. (B) The transcriptional regulators bHLH and MYB bind the DNA at specific responsive elements (BRE and MRE, respectively), while the WDR protein stabilizes the MBW complex.
Paper: Optimization of Anthocyanin Production in Tobacco Cells. Andrea Carpi, et al. Int J Mol Sci. 2023 Sep;24(18):13711. PMC10531439, F1
Pathway figure: Optimization of Anthocyanin Production in Tobacco Cells
